Organism: Mus musculus

Receptors in cell-cell communication lists:
Prlr (Prolactin receptor): listed by CellTalkDB; PMID 28245452

Ligand: Prl4a1
Protein name: Prolactin-4A1